L-Fucose <=> beta-L-Fucopyranose
KEGG reaction R13144

Equation:
L-Fucose <=> beta-L-Fucopyranose

Compounds:
L-Fucose (C01019, C6H12O5)
beta-L-Fucopyranose (C20836, C6H12O5)

Pathways:
Fructose and mannose metabolism (map00051)
Metabolic pathways (map01100)
Microbial metabolism in diverse environments (map01120)

Comment:
spontaneous
